Insulin signaling pathways that control gluconeogenesis
The AKTion in non-canonical insulin signaling. Zhiyong Cheng, et al. Nat Med. ;18(3):351-353. PMC3982803, F1

Insulin signaling pathways that control gluconeogenesis. (a) The canonical insulin receptor (IR)-IRS-PI3K-PDPK1-AKT signaling pathway regulates gluconeogenesis by inhibiting the transcription factor FoxO1 and the transcriptional regulatory CREB-CBP-CRTC2 complex. After feeding, insulin receptor–IRS-PI3K-PDPK1-AKT signaling is stimulated (green), which phosphorylates and inactivates FoxO1 and the CREB-CBP-CRTC2 complex, thus suppressing the expression of gluconeogenic genes (encoding PEPCK and G6Pase) (gray). During fasting, insulin receptor–IRS-PI3K-PDPK1-AKT signaling is less active than in feeding (gray), thus turning on the activities of FoxO1, the CREB-CBP-CRTC2 complex and gluconeogenesis (green). The P in the yellow circles denotes activating phosphorylation, and the P in the red circles denotes inhibitory phosphorylation. (b) Lu et al. suggest the existence of a hypothetical non-canonical pathway by which insulin controls gluconeogenesis. They suggest that the non-canonical pathway, which has yet to be identified, suppresses gluconeogenesis in parallel with the canonical pathway during feeding; however, activated FoxO1 during fasting or insulin resistance dampens the non-canonical pathway and stimulates the expression of gluconeogenic genes and glucose production. A comparison of TLKO mice and LTKOIRS mice implied that the divergent point of the non-canonical pathway from the canonical pathway could reside between IRS and AKT. (c) The PDPK1-aPKCl signaling cascade may be a potential candidate accounting for the non-canonical pathway. In response to insulin or stimuli after feeding, insulin receptor–IRS-PI3K-PDPK1 signaling activates aPKCλ, which, in turn, phosphorylates CBP and disrupts the CREB-CBP-CRTC2 complex and suppresses gluconeogenesis. However, in DLKO or TLKO mice, this pathway could remain active and contribute to the postprandial response.
